Dinitrochlorobenzene
Drosophila melanogaster, Comparative Toxicogenomics Database, MeSH D004137

Interactions in context:
- GSTD1 protein affects the metabolism of Dinitrochlorobenzene (PMID 12443531)
- GSTD10 protein affects the metabolism of Dinitrochlorobenzene (PMID 12443531)
- GSTD2 protein affects the metabolism of Dinitrochlorobenzene (PMID 12443531)
- GSTD4 protein affects the metabolism of Dinitrochlorobenzene (PMID 12443531)
- GSTD5 protein affects the metabolism of Dinitrochlorobenzene (PMID 12443531)
- GSTD6 protein affects the metabolism of Dinitrochlorobenzene (PMID 12443531)
- GSTD7 protein affects the metabolism of Dinitrochlorobenzene (PMID 12443531)
- GSTD8 protein affects the metabolism of Dinitrochlorobenzene (PMID 12443531)
- GSTD9 protein affects the metabolism of Dinitrochlorobenzene (PMID 12443531)
